Automatic matches of the figure's words to Homo sapiens gene names (unchecked): MAPT, APP, CTNNB1, NGFR, TLR4, TIMP1, IL6, APOE, MTOR

Caption: Binary-relation notation and key molecules of AlzPathway. (a) overview of AlzPathway in binary-relation notation, (b) top 50 high centrality relations as highlighted primary pathway of AlzPathway.
Paper: AlzPathway: a comprehensive map of signaling pathways of Alzheimer’s disease. Satoshi Mizuno, et al. BMC Syst Biol. 2012;6:52-52. PMC3411424, F3
Pathway figure: Binary-relation notation and key molecules of AlzPathway
